Automatic matches of the figure's words to Homo sapiens gene names (unchecked): BACH1, PTEN, SOX9, BAD, BAX, MSD, MMP3, NLRP3, IL16
Automatic matches of the figure's words to Mus musculus gene names (unchecked): Bach1, Pten, Sox9, Bad, Bax, Mmp3, Nlrp3, Il16

Caption: Potential mechanisms of MSC-Exos for treating IDD. (A) Inhibiting NPC apoptosis and promoting NPC proliferation. MSC-Exos alleviate NPC apoptosis induced by acidic pH through repressing caspase-3 expression and attenuating caspase-3 cleavage. BMSC-Exos can increase miR-155 expression to upregulate HO-1 expression and downregulate Bach1 expression, subsequently activating autophagy in NPCs to inhibit the cell apoptosis in the state of low blood supply. MSC-Exos can deliver miR-532-5p, which targets RASSF5, and eventually inhibit TNF-α-induced NPC apoptosis. By delivering miR-142-3p to target MLK3 in NPCs, MSC-Exos inhibit the activation of the MAPK pathway and alleviate IL-1β-induced apoptosis and inflammation in NPCs. MSC-Exos can transfer miR-21, which directly targets PTEN; the PTEN silencing actives PI3K/Akt pathway and suppresses activation of Bad, Bax, and caspase-3 and inhibits TNF-α-induced NPC apoptosis. (B) Inhibiting ECM degradation. BMSC-Exos suppress the levels of MMP-1, MMP-3, MMP-13 in degenerative NPCs to inhibit ECM decomposition metabolism and evaluate expression levels of aggrecan, collagen II, SOX9, further inhibiting the ECM degradation. (C) Inhibiting inflammation response. MSC-Exos can decrease inflammatory factor expression including IL-1α, IL-1β, IL-6, IL-17, NF-κB-p65 and TNF-α in NPCs. MSC-Exos can inactivate the NLRP3 and inhibit the expression of NT-GSDMD, IL-18 and IL-1β proteins in degenerative NPCs, therefore inhibiting the NLRP3-mediated inflammatory pyroptosis. (D) Inhibiting oxidative stress. MSC-Exos can reduce the ROS and MDA level and inhibit oxidative stress-induced NPC apoptosis. MSC-Exos can activate Akt/ERK pathway to decrease CHOP protein expression, therefore inhibiting the cleavage of caspase-3, caspase-12 to treat AGEs-related ER stress-induced IDD. (E) Promoting chondrogenic differentiation. MSC-Exo treatment can induce chondrogenesis in degenerative NPCs earlier by increased the aggrecan, collagen II and SOX9 expression. (F) Protective effect on endplate chondrocytes. MSC-Exos containing miR-31-5p could negatively regulate ER stress by targeting ATF6, and further reducing caspase-3, caspase-7 and caspase-9 expression to inhibit apoptosis and calcification of endplate chondrocytes. (G) Protective effect on annulus fibrosus of IDD. BMSC-Exos can suppress PI3K/Akt/mTOR signaling pathway-mediated autophagy and inhibit the IL-1β-induced inflammation and apoptosis in annulus fibrosus cells.
Paper: Mechanism of Action of Mesenchymal Stem Cell-Derived Exosomes in the Intervertebral Disc Degeneration Treatment and Bone Repair and Regeneration. Weishi Liang, et al. Front Cell Dev Biol. 2021;9:833840. PMC8795890, F2
Pathway figure: Action of Mesenchymal Stem Cell-Derived Exosomes in the Intervertebral Disc Degeneration Treatment and Bone Repair and Regeneration
